Streptomycin biosynthesis in Rickettsia helvetica
Subsystem of Lesiczka2024 - Genome-scale metabolic model of Rickettsia helvetica (BioModels MODEL2404170002), a genome-scale metabolic model of Rickettsia helvetica. It holds 2 reactions and 1 gene.
The model assigns no subsystems; reactions are grouped by the KEGG pathway of their KEGG reaction, so a group may be only a fragment of its pathway.

1. Hexokinase (D-glucose:ATP) (HEX1), EC 2.7.1.1, 2.7.1.2
   ATP + D-Glucose => ADP + D-Glucose 6-phosphate + H+  (cytosol)

2. Phosphoglucomutase (PGMT), EC 5.4.2.2, 5.4.2.5, 5.4.2.8
   D-Glucose 1-phosphate <=> D-Glucose 6-phosphate  (cytosol)
   Genes: Ir9_Rh_01288